yakuchinone B
Homo sapiens, Comparative Toxicogenomics Database, MeSH C121978

Interactions in context:
- yakuchinone B inhibits the reaction [Tetradecanoylphorbol Acetate results in increased activity of ODC1 protein] (PMID 10517978)
- yakuchinone B inhibits the reaction [Tetradecanoylphorbol Acetate results in increased expression of and results in increased secretion of TNF protein] (PMID 10517978)

Effects on cell and tissue processes:
- yakuchinone B inhibits the reaction [Tetradecanoylphorbol Acetate results in increased positive regulation of NF-kappaB transcription factor activity], in HL-60 Cells (PMID 12086399)
- yakuchinone B inhibits the reaction [[Tetradecanoylphorbol Acetate results in increased positive regulation of superoxide anion generation] which results in increased abundance of Superoxides], in HL-60 Cells (PMID 10517978)
